Reaction: 7 Malonyl-CoA + 2-Methylpropanoyl-CoA + 5 2-Methylmalonyl-CoA <-> 13 Coenzyme A + 12 CO2 + 6,8a-Seco-6,8a-deoxy-5-oxoavermectin ''1b'' aglycone (SABIO-RK)